OGG1 (SGD:S000004525)
GO-CAM causal activity model. Organism: Saccharomyces cerevisiae S288C.

Annotated activities:
- OGG1 acts in base-excision repair, AP site formation [direct assay: PMID 8643552]
- OGG1 acts in error-free translesion synthesis [genetic interaction: PMID 19264809]
- OGG1 acts in DNA repair [mutant phenotype: PMID 11239005]
- OGG1 acts in telomere maintenance via telomerase [mutant phenotype: PMID 19942858]
- OGG1 has oxidized purine nucleobase lesion DNA N-glycosylase activity [direct assay: PMID 8643552]
Other statements:
- OGG1 (located in mitochondrion) [direct assay: PMID 11239005]
- OGG1 (located in nucleus) [direct assay: PMID 11239005]